U24241 | Soraph_00010 | 57 | 986 | + | hypothetical protein(fragment) | | | 5.4 hypothetical protein |
U24241 | Soraph_00020 | 1424 | 6127 | + | hypothetical protein | | | 5.4 hypothetical protein |
U24241 | Soraph_00025 | 6813 | 8849 | + | Rhs element Vgr family protein | | | 5.2 function unknown |
U24241 | Soraph_00030 | 8896 | 7505 | - | putative oxidoreductase | sorE | methoxymalonyl-ACP | 2.1 modification addition of extender units |
U24241 | Soraph_00035 | 9181 | 8930 | - | putative acyl carrier protein | sorF | methoxymalonyl-ACP | 2.1 modification addition of extender units |
U24241 | Soraph_00040 | 10080 | 9199 | - | putative oxidoreductase | sorD | methoxymalonyl-ACP | 2.1 modification addition of extender units |
U24241 | Soraph_00050 | 12671 | 10080 | - | putative methoxymalonyl-ACP biosynthesis protein | sorC | methoxymalonyl-ACP | 2.1 modification addition of extender units |
U24241 | Soraph_00060 | 13697 | 14158 | + | putative oxidoreductase | sorR | | 3.3 modification reduction |
U24241 | Soraph_00070 | 14325 | 33272 | + | polyketide synthase | sorA | | 1.1 PKS |
U24241 | Soraph_00080 | 33269 | 59722 | + | polyketide synthase | sorB | | 1.1 PKS |
U24241 | Soraph_00090 | 59795 | 60226 | + | hypothetical protein | | | 5.4 hypothetical protein |
U24241 | Soraph_00100 | 60255 | 61295 | + | putative O-methyltransferase | sorM | C-11 | 3.2 modification methylation |
U24241 | Soraph_00110 | 63353 | 61362 | - | putative polysaccharide lyase | | | 5.1 general function |
U24241 | Soraph_00120 | 63970 | 65478 | + | putative glycosidase | | | 5.1 general function |
U24241 | Soraph_00130 | 65934 | 66941 | + | hypothetical protein | | | 5.4 hypothetical protein | biosynthetic gene cluster (DoBISCUIT)

Organism: Sorangium cellulosum; strain So ce26

Genes, in cluster order
- sorE (Soraph_00030, U24241 8896-7505, -): putative oxidoreductase. methoxymalonyl-ACP; 2.1 modification addition of extender units
  PMID 12039053: Characterization of the biosynthetic gene cluster for the antifungal polyketide soraphen A from Sorangium cellulosum So ce26. (Gene. , 2002) PMID 15289572: Heterologous production of the antifungal polyketide antibiotic soraphen A of Sorangium cellulosum So ce26 in Streptomyces lividans. (Microbiology. , 2004) Curator's comment: [PMID: 12039053](2002) Soraphen A biosynthetic gene clusterの報告。 SorE(463aa): Acyl-CoA dehydrogenase Module 3,7で取り込まれるMethoxymalonyl-CoAを合成。 本ORFはCHOをCOOHにしてHydroxymalonylにする。 --- [PMID: 15289572](2004) sorC破壊株はsoraphen A非産生。 S. lividansでのsor genes異種性発現。 SorABRCDFE株 + cinnamate SorABRCDFE株 + badA(benzoate-CoA ligase) + benzoate or cinnamate の組み合わせでSoraphen A産生。 SorABRCDFE株で発現されているのは、the sorA, and the sorB4M, sorRCDFE operons. Related Reference ACC Q7BQ72 PmId PMID 16983083: Hydroxymalonyl-acyl carrier protein (ACP) and aminomalonyl-ACP are two additional type I polyketide synthase extender units. (Proc Natl Acad Sci U S A. , 2006) Curator's comment: 27th(Q7BQ72) 40%, 6e-67 Bacillus cereus_zmaI ZmaI aminomalonyl-ACPの合成に関与。 ZmaGとZmaIは一緒に加えられたときのみ、seryl-ZmaH(ACP)を変換可能。 hydroxymalonyl-ACP生合成に関与するZmaI homologのZmaEでの置換はできない。 -- ZmaE(Q9XBU5)とも相同性はそんなに変わらない(30th, id39%, 3e-59) 同じ論文内で、ZmaEもZmaGと共に働き、glyceryl-ZmaD(ACP)からhydroxymalonyl-ZmaD(ACP)への酸化をすると示されている。
- sorF (Soraph_00035, U24241 9181-8930, -): putative acyl carrier protein. methoxymalonyl-ACP; 2.1 modification addition of extender units
  PMID 15289572: Heterologous production of the antifungal polyketide antibiotic soraphen A of Sorangium cellulosum So ce26 in Streptomyces lividans. (Microbiology. , 2004) Curator's comment: [PMID:15289572](2004) sorF ACP (Tin-Wein Yu, University of Washington, personal communication) S. lividansでのsor genes異種性発現。 SorABRCDFE株 + cinnamate SorABRCDFE株 + badA(benzoate-CoA ligase) + benzoate or cinnamate の組み合わせでSoraphen A産生。 SorABRCDFE株で発現されているのは、the sorA, and the sorB4M, sorRCDFE operons. SorFは、glyceryl-ACP → hydroxymalonyl-ACPの酸化の際に基質を繋ぎ止めるtype II ACPをコードすると考えられるが、SorFの他にもこの酸化に関与するgenesをひとつの遺伝子でコードするSorCのACP domainが存在する。 2つのACPが存在することについてはさらなる調査が必要。 Related Reference ACC Q9XBU6 PmId PMID 16983083: Hydroxymalonyl-acyl carrier protein (ACP) and aminomalonyl-ACP are two additional type I polyketide synthase extender units. (Proc Natl Acad Sci U S A. , 2006) Curator's comment: 13th(Q9XBU6) 41%, 1e-09 Bacillus cereus_zmaD ZmaD hydroxymalonyl-ACP and aminomalonyl-ACPの生合成が割り当てられているgenesをE.coli発現、精製してin vitroでの再構成ができるか確認している。 ZmaDはapo型ACPで、hydroxymalonyl-ACP形成に関与する。 aminomalonyl-ACP生合成に関与するACP ZmaH(Q7BQ73)とも28th, id40%, 2e-08
- sorD (Soraph_00040, U24241 10080-9199, -): putative oxidoreductase. methoxymalonyl-ACP; 2.1 modification addition of extender units
  PMID 12039053: Characterization of the biosynthetic gene cluster for the antifungal polyketide soraphen A from Sorangium cellulosum So ce26. (Gene. , 2002) PMID 15289572: Heterologous production of the antifungal polyketide antibiotic soraphen A of Sorangium cellulosum So ce26 in Streptomyces lividans. (Microbiology. , 2004) Curator's comment: [PMID: 12039053](2002) Soraphen A biosynthetic gene clusterの報告。 SorD(295aa): beta-Hydroxybutyryl-CoA dehydrogenase Module 3,7で取り込まれるMethoxymalonyl-CoAを合成する。 本ORFはCH2OHをCHOにする --- [PMID: 15289572](2004) sorC破壊株はsoraphen A非産生。 S. lividansでのsor genes異種性発現。 SorABRCDFE株 + cinnamate SorABRCDFE株 + badA(benzoate-CoA ligase) + benzoate or cinnamate の組み合わせでSoraphen A産生。 SorABRCDFE株で発現されているのは、the sorA, and the sorB4M, sorRCDFE operons. Related Reference ACC Q7BQ74 PmId PMID 16983083: Hydroxymalonyl-acyl carrier protein (ACP) and aminomalonyl-ACP are two additional type I polyketide synthase extender units. (Proc Natl Acad Sci U S A. , 2006) Curator's comment: 22nd(Q7BQ74) 51%, 9e-78 Bacillus cereus_zmaG ZmaG ZmaGは、珍しいPKS伸長units, hydroxymalonyl-ACP and aminomalonyl-ACPの生合成に共通して関連する。 ZmaE or ZmaIと共に働く。 ZmaI: eryl-ZmaH(ACP)→aminomalonyl-ZmaH(ACP) ZmaE: glyceryl-ZmaD(ACP)→hydroxymalonyl-ZmaD(ACP) ACC P52041 PmId PMID 8655474: Cloning, sequencing, and expression of clustered genes encoding beta-hydroxybutyryl-coenzyme A (CoA) dehydrogenase, crotonase, and butyryl-CoA dehydrogenase from Clostridium acetobutylicum ATCC 824. (J Bacteriol. , 1996) Curator'
- sorC (Soraph_00050, U24241 12671-10080, -): putative methoxymalonyl-ACP biosynthesis protein. methoxymalonyl-ACP; 2.1 modification addition of extender units
  note: SorC
  PMID 12039053: Characterization of the biosynthetic gene cluster for the antifungal polyketide soraphen A from Sorangium cellulosum So ce26. (Gene. , 2002) PMID 15289572: Heterologous production of the antifungal polyketide antibiotic soraphen A of Sorangium cellulosum So ce26 in Streptomyces lividans. (Microbiology. , 2004) PMID 17076505: On the biosynthetic origin of methoxymalonyl-acyl carrier protein, the substrate for incorporation of "glycolate" units into ansamitocin and soraphen A. (J Am Chem Soc. , 2006) Curator's comment: [PMID: 12039053](2002) Soraphen A biosynthetic gene clusterの報告。 SorC(863aa): Proposed methoxymalonyl-CoA synthase(AT-ACP-MT) Module 3,7で取り込まれるMethoxymalonyl-CoAを合成する段階。 本ORFSorCのACPドメインを足場として反応が行われる。 --- [PMID: 15289572](2004) sorC破壊株はsoraphen A非産生。 S. lividansでのsor genes異種性発現。 SorABRCDFE株 + cinnamate SorABRCDFE株 + badA(benzoate-CoA ligase) + benzoate or cinnamate の組み合わせでSoraphen A産生。 SorABRCDFE株で発現されているのは、the sorA, and the sorB4M, sorRCDFE operons. SorFは、glyceryl-ACP → hydroxymalonyl-ACPの酸化の際に基質を繋ぎ止めるtype II ACPをコードすると考えられるが、SorFの他にもこの酸化に関与するgenesをひとつの遺伝子でコードするSorCのACP domainが存在する。 --- [PMID: 17076505](2006) ラベルした基質を用いた実験に基づき、1,3-bisphospho-D-glycerateからmehoxymalonyl-ACPが合成されると結論付けている。 D-[1,2-(13)C2]Glycerateは、ansamitocin P-3生合成は取り込まれないがsoraphen Aには取り込まれる。 sorCは、AT, ACP, MT domainを持つmultifunctional proteinをコードする。 1,3-bisphospho-D-glycetateは、SorC-AT domainの作用でSorC-ACP domainに移される。その結果できた3-phosphoglyceryl-ACPのphosphate ester基の切断はHAD superfamilyのIIIC
- sorR (Soraph_00060, U24241 13697-14158, +): putative oxidoreductase. 3.3 modification reduction
  PMID 12039053: Characterization of the biosynthetic gene cluster for the antifungal polyketide soraphen A from Sorangium cellulosum So ce26. (Gene. , 2002) PMID 15289572: Heterologous production of the antifungal polyketide antibiotic soraphen A of Sorangium cellulosum So ce26 in Streptomyces lividans. (Microbiology. , 2004) Curator's comment: [PMID: 12039053](2002) Soraphen A biosynthetic gene clusterの報告。 SorR(170aa)は配列解析からreductaseであると提唱。 aglycon3位と7位での架橋構造を形成するためにC-3 keto基をもたらすoxidaseとして機能するか、C-9 and C-10間の二重結合をもたらすoxidoreductaseであると提唱されている。 ORF4も同じ役割をする酵素の候補である。 --- [PMID: 15289572](2004) S. lividansでのsor genes異種性発現。 SorABRCDFE株 + cinnamate SorABRCDFE株 + badA(benzoate-CoA ligase) + benzoate or cinnamate の組み合わせでSoraphen A産生。 SorABRCDFE株で発現されているのは、the sorA, and the sorB4M, sorRCDFE operons. Family/Domain FD IPR013968 Curator's comment: [IPR013968] Polyketide synthase, KR (Domain)
- sorA (Soraph_00070, U24241 14325-33272, +): polyketide synthase. 1.1 PKS
  modules and substrates: 0; 1 malonyl-CoA; 2 malonyl-CoA; 3 methoxymalonyl-ACP
  domain order (lower case is inactive): ACP - KS - AT - AT - KR - ACP - KS - AT - DH - ER - KR - ACP - KS - AT - DH - ER - KR - ACP
  PMID 12039053: Characterization of the biosynthetic gene cluster for the antifungal polyketide soraphen A from Sorangium cellulosum So ce26. (Gene. , 2002) PMID 15289572: Heterologous production of the antifungal polyketide antibiotic soraphen A of Sorangium cellulosum So ce26 in Streptomyces lividans. (Microbiology. , 2004) Curator's comment: [PMID: 12039053](2002) Soraphen A biosynthetic gene clusterの報告。 SorA(6315aa): PKS Mod1: ACP-KS-ATcb-ATa-KR-ACP Mod2: KS-ATa-DH-ER-KR-ACP Mod3: KS-ATm-DH-ER-KR-ACP ATa= incorporate acetate ATm= incorporate methoxymalonate ATcb= incorporate carboxybenzoate starting unit module1において、AT1a(ATcb)がcarboxybenzoyl-CoAを認識してひとつめのACP1aにロード。もうひとつのAT1bはmalonyl-CoAを認識して2つめのACP1bにロードすると考えられている。 Soraphenを合成しないMutantはSorAとSorBに変異箇所があることが確認された。 --- [PMID: 15289572](2004) S. lividansでのsor genes異種性発現。 SorABRCDFE株 + cinnamate SorABRCDFE株 + badA(benzoate-CoA ligase) + benzoate or cinnamate の組み合わせでSoraphen A産生。 SorABRCDFE株で発現されているのは、the sorA, and the sorB4M, sorRCDFE operons.
- sorB (Soraph_00080, U24241 33269-59722, +): polyketide synthase. 1.1 PKS
  note: similar to product encoded by GenBank Accession Number M63676
  modules and substrates: 4 malonyl-CoA; 5 methylmalonyl-CoA; 6 methylmalonyl-CoA; 7 methoxymalonyl-ACP; 8 methylmalonyl-CoA
  domain order (lower case is inactive): KS - AT - KR - ACP - KS - AT - DH - ER - KR - ACP - KS - AT - KR - ACP - KS - AT - KR - ACP - KS - AT - DH - KR - ACP - TE
  PMID 12039053: Characterization of the biosynthetic gene cluster for the antifungal polyketide soraphen A from Sorangium cellulosum So ce26. (Gene. , 2002) PMID 15289572: Heterologous production of the antifungal polyketide antibiotic soraphen A of Sorangium cellulosum So ce26 in Streptomyces lividans. (Microbiology. , 2004) Curator's comment: [PMID: 12039053](2002) Soraphen A biosynthetic gene clusterの報告。 SorB(8815aa): PKS Mod4: KS-ATa-KR-ACP Mod5: KS-ATp-DH-ER-KR-ACP Mod6: KS-ATp-KR-ACP Mod7: KS-ATm-KR-ACP Mod8: KS-ATp-dh-KR-ACP-TE ATa= incorporate acetate ATp= incorporate propionate ATm= incorporate methoxymalonate Soraphenを合成しないMutantはSorAとSorBに変異箇所があることが確認された。 --- [PMID: 15289572](2004) S. lividansでのsor genes異種性発現。 SorABRCDFE株 + cinnamate SorABRCDFE株 + badA(benzoate-CoA ligase) + benzoate or cinnamate の組み合わせでSoraphen A産生。 SorABRCDFE株で発現されているのは、the sorA, and the sorB4M, sorRCDFE operons.
- Soraph_00090 (Soraph_00090, U24241 59795-60226, +): hypothetical protein. 5.4 hypothetical protein
  note: similar to hypothetical protein MmyY from Streptomyces coelicolor; Orf4
  PMID 12039053: Characterization of the biosynthetic gene cluster for the antifungal polyketide soraphen A from Sorangium cellulosum So ce26. (Gene. , 2002) PMID 15289572: Heterologous production of the antifungal polyketide antibiotic soraphen A of Sorangium cellulosum So ce26 in Streptomyces lividans. (Microbiology. , 2004) Curator's comment: [PMID: 12039053](2002) Soraphen A biosynthetic gene clusterの報告。 Orf4(167aa): Hypothetical protein aglycon3位と7位での架橋構造を形成するためにC-3 keto基をもたらすoxidaseとして機能するか、C-9 and C-10間の二重結合をもたらすoxidoreductaseであると提唱されている。 ORF4も同じ役割をする酵素の候補であるとされているが、理由はsorB and sorMの間というlocationである。 --- [PMID: 15289572](2004) S. lividansでのsor genes異種性発現。 SorABRCDFE株 + cinnamate SorABRCDFE株 + badA(benzoate-CoA ligase) + benzoate or cinnamate の組み合わせでSoraphen A産生。 SorABRCDFE株で発現されているのは、the sorA, and the sorB4M, sorRCDFE operons.
- sorM (Soraph_00100, U24241 60255-61295, +): putative O-methyltransferase. C-11; 3.2 modification methylation; EC 2.1.1.-
  PMID 12039053: Characterization of the biosynthetic gene cluster for the antifungal polyketide soraphen A from Sorangium cellulosum So ce26. (Gene. , 2002) PMID 15289572: Heterologous production of the antifungal polyketide antibiotic soraphen A of Sorangium cellulosum So ce26 in Streptomyces lividans. (Microbiology. , 2004) Curator's comment: [PMID: 12039053](2002) Soraphen A biosynthetic gene clusterの報告。 SorM(346aa): O-methyltransferase Aglycon形成時にはMethyl化されていない11位のOHをメチル化すると提唱。 --- [PMID: 15289572](2004) S. lividansでのsor genes異種性発現。 SorABRCDFE株 + cinnamate SorABRCDFE株 + badA(benzoate-CoA ligase) + benzoate or cinnamate の組み合わせでSoraphen A産生。 SorABRCDFE株で発現されているのは、the sorA, and the sorB4M, sorRCDFE operons. Related Reference ACC Q54303 NITE Rapam_00180 PmId PMID 11372782: Deletion of rapQONML from the rapamycin gene cluster of Streptomyces hygroscopicus gives production of the 16-O-desmethyl-27-desmethoxy analog. (J Antibiot (Tokyo). , 2001) PMID 16990929: Rapamycin biosynthesis: Elucidation of gene product function. (Org Biomol Chem. , 2006) Curator's comment: 4th(Q54303) 38%, 7e-45 Streptomyces hygroscopicus_rapM [Rapam_00180]16-O-methyltransferase(EC 2.1.1.-) -- [PMID: 11372782](2001) rapQONMLのdeletion mutantはpipecolateを添加すると、rapamycinの代わりにanalog 16-O-desmethyl-27-desmethoxyrapamycinを産生した。これは、rapNによってコードされるP450 hydroxylaseがC-27に特異的で、rapQとrapM によってコードされるO-methyltransferasesがC-16 and C-27でのhydroxyl基をメチル化することを示す。 -- [PMID: 16990929](2006) rapKIJMNOQL deletion mutant S.hygrosc
- Soraph_00110 (Soraph_00110, U24241 63353-61362, -): putative polysaccharide lyase. 5.1 general function
  note: similar to hypothetical protein YesW from Bacillus subtilis; Orf5
  PMID 12039053: Characterization of the biosynthetic gene cluster for the antifungal polyketide soraphen A from Sorangium cellulosum So ce26. (Gene. , 2002) PMID 15289572: Heterologous production of the antifungal polyketide antibiotic soraphen A of Sorangium cellulosum So ce26 in Streptomyces lividans. (Microbiology. , 2004) Curator's comment: [PMID: 12039053](2002) Soraphen A biosynthetic gene clusterの報告。 Orf5(663aa): Hypothetical protein --- [PMID: 15289572](2004) clusterの境界について検討。 C末側は配列解析(orf5はhypoで、orf6,7が一次代謝遺伝子)と、Sor. cellulosum So ce26 SJ3での遺伝子破壊でsoraphen類似体産生に影響しなかったことから、orf5-7はsor clusterでなはいと述べている。 Related Reference ACC O31526 PmId PMID 16682770: Crystallization and preliminary X-ray analysis of the rhamnogalacturonan lyase YesW from Bacillus subtilis strain 168, a member of polysaccharide lyase family 11. (Acta Crystallogr Sect F Struct Biol Cryst Commun. , 2006) PMID 17449691: Plant cell wall degradation by saprophytic Bacillus subtilis strains: gene clusters responsible for rhamnogalacturonan depolymerization. (Appl Environ Microbiol. , 2007) Curator's comment: 4th(O31526) 54%, 1e-170 Bacillus subtilis_yesW Rhamnogalacturonan endolyase yesW(EC 4.2.2.23)
- Soraph_00120 (Soraph_00120, U24241 63970-65478, +): putative glycosidase. 5.1 general function; EC 3.2.1.-
  note: Orf6
  PMID 12039053: Characterization of the biosynthetic gene cluster for the antifungal polyketide soraphen A from Sorangium cellulosum So ce26. (Gene. , 2002) PMID 15289572: Heterologous production of the antifungal polyketide antibiotic soraphen A of Sorangium cellulosum So ce26 in Streptomyces lividans. (Microbiology. , 2004) Curator's comment: [PMID: 12039053](2002) Soraphen A biosynthetic gene clusterの報告。 Orf6(502aa): beta-mannanase --- [PMID: 15289572](2004) clusterの境界について検討。 C末側は配列解析(orf5はhypoで、orf6,7が一次代謝遺伝子)と、Sor. cellulosum So ce26 SJ3での遺伝子破壊でsoraphen類似体産生に影響しなかったことから、orf5-7はsor clusterでなはいと述べている。 Related Reference ACC O30654 PmId PMID 10525841: Sequencing and expression of a beta-mannanase gene from the extreme thermophile Dictyoglomus thermophilum Rt46B.1, and characteristics of the recombinant enzyme. (Curr Microbiol. , 1999) Curator's comment: 12th(O30654) 35%, 1e-47 Dictyoglomus thermophilum_manA Beta-mannanase(EC 3.2.1.78) manA過剰発現・精製、活性確認
- Soraph_00130 (Soraph_00130, U24241 65934-66941, +): hypothetical protein. 5.4 hypothetical protein

PKS Type: TypeI modular
Starter Unit: benzoyl-CoA
Chain Length: 9
Sugar Unit: none
Classification: Other Macrocyclic Lactone
Activity: Antifungal
Composition: A: C29H44O8, Soraphen

References
Characterization of the biosynthetic gene cluster for the antifungal polyketide soraphen A from Sorangium cellulosum So ce26. Ligon J, Hill S, Beck J, Zirkle R, Molnar I, Zawodny J, Money S, Schupp T. Gene. 285 (2002) 257-67, PMID 12039053
Heterologous production of the antifungal polyketide antibiotic soraphen A of Sorangium cellulosum So ce26 in Streptomyces lividans. Zirkle R, Ligon JM, Molnar I. Microbiology. 150 (2004) 2761-74, PMID 15289572
On the biosynthetic origin of methoxymalonyl-acyl carrier protein, the substrate for incorporation of "glycolate" units into ansamitocin and soraphen A. Wenzel SC, Williamson RM, Grunanger C, Xu J, Gerth K, Martinez RA, Moss SJ, Carroll BJ, Grond S, Unkefer CJ, Muller R, Floss HG. J Am Chem Soc. 128 (2006) 14325-36, PMID 17076505